HrcA - Listeriaceae
Listeriaceae, RegPrecise 3

Biological process: Heat shock response
Effector: Heat shock
Regulator family: HrcA
Regulator type: Transcription factor
Regulation mode: repressor
Genomes: Listeria monocytogenes EGD-e (6 genes); Listeria innocua Clip11262 (6 genes); Listeria welshimeri serovar 6b str. SLCC5334 (6 genes); Listeria seeligeri serovar 1/2b str. SLCC3954 (6 genes)
Most common sites: TTAGCACTCTAATGTGTCGAGTGCTAA, TTAGCACTTGACGTTATTGAGTGCTAA, TTAGCACTCTGATGTGTCGAGTGCTAA, TTAGCACTTGACGTTATGGAGTGCTAA, TTAGCACTCTGATGCGTCGAGTGCTAA, TTAGCACTTGATGTTATTGAGTGCTAA

Regulated gene orthologs, most conserved first:
- groS (Heat shock protein 60 family co-chaperone GroES): 4 of 4 genomes (lmo2069, lin2175, lwe2090, lse_2058)
- groL (Heat shock protein 60 family chaperone GroEL): 4 of 4 genomes (lmo2068, lin2174, lwe2089, lse_2057)
- hrcA (Heat shock response transcriptional regulator HrcA, HrcA family): 4 of 4 genomes (lmo1475, lin1512, lwe1490, lse_1392)
- grpE (Heat shock protein GrpE): 4 of 4 genomes (lmo1474, lin1511, lwe1489, lse_1391)
- dnaK (Chaperone protein DnaK): 4 of 4 genomes (lmo1473, lin1510, lwe1488, lse_1390)
- dnaJ (Chaperone protein DnaJ): 4 of 4 genomes (lmo1472, lin1509, lwe1487, lse_1389)
